propionic acid
Mus musculus, Comparative Toxicogenomics Database, MeSH C029658

Propionic acid results in increased expression of protein:
- Il1rl1, Orm1, Phex, Pik3r5, Vegfa (PMID 20025956)

Propionic acid results in decreased phosphorylation of protein:
- Irs1 (PMID 21472246)

Interactions in context:
- [propionic acid co-treated with enterotoxin B, staphylococcal] affects the expression of IFNG protein (PMID 32754917)
- [propionic acid co-treated with enterotoxin B, staphylococcal] affects the expression of IL10 protein (PMID 32754917)
- [propionic acid co-treated with enterotoxin B, staphylococcal] affects the expression of IL17A protein (PMID 32754917)
- [propionic acid co-treated with enterotoxin B, staphylococcal] affects the expression of IL1B protein (PMID 32754917)
- SLC4A2 protein results in increased uptake of propionic acid (PMID 9563070)

Effects on cell and tissue processes:
- [2,3,7,8-tetrachlorodibenzofuran affects modulation by symbiont of host process] which results in increased abundance of propionic acid, in Feces (PMID 25768209)
- AHR protein promotes the reaction [[2,3,7,8-tetrachlorodibenzofuran affects modulation by symbiont of host process] which results in increased abundance of propionic acid], in Feces (PMID 25768209)
- fructooligosaccharide inhibits the reaction [[Sodium Glutamate affects short-chain fatty acid biosynthetic process] which results in decreased abundance of propionic acid], in Feces (PMID 32103741)
- fructooligosaccharide inhibits the reaction [[Sodium Glutamate affects short-chain fatty acid biosynthetic process] which results in decreased abundance of propionic acid], in Serum (PMID 32103741)
- [Sodium Glutamate affects short-chain fatty acid biosynthetic process] which results in decreased abundance of propionic acid, in Feces (PMID 32103741)
- [Sodium Glutamate affects short-chain fatty acid biosynthetic process] which results in decreased abundance of propionic acid, in Serum (PMID 32103741)
- [[Arsenic Trioxide results in increased abundance of arsenite] which affects short-chain fatty acid metabolic process] which results in decreased abundance of propionic acid, in Feces (PMID 36791901)
- [Dextran Sulfate results in decreased short-chain fatty acid metabolic process] which results in decreased abundance of propionic acid, in Cecum (PMID 37385329)
- [[Dronabinol co-treated with enterotoxin B, staphylococcal] affects short-chain fatty acid metabolic process] which affects the abundance of propionic acid, in Colon (PMID 32754917)
- [[Hypoxanthine co-treated with potassium oxonate] results in increased short-chain fatty acid metabolic process] which results in decreased abundance of propionic acid, in Feces (PMID 39222901)
- [Mercury affects short-chain fatty acid metabolic process] which results in decreased abundance of propionic acid, in Feces (PMID 37137463)
- [Methylmercury Compounds affects short-chain fatty acid metabolic process] which results in decreased abundance of propionic acid, in Feces (PMID 37137463)
- [Radon affects short-chain fatty acid metabolic process] which results in decreased abundance of propionic acid, in Stomach (PMID 36738820)
- salinomycin inhibits the reaction [[[Hypoxanthine co-treated with potassium oxonate] results in increased short-chain fatty acid metabolic process] which results in decreased abundance of propionic acid], in Feces (PMID 39222901)
- triclocarban affects the reaction [[Dextran Sulfate results in decreased short-chain fatty acid metabolic process] which results in decreased abundance of propionic acid], in Cecum (PMID 37385329)
